# Ganglioside GD1a alpha(d18:0)

SwissLipids class SLM:000758398.
Synonyms: N-acetyl-alpha-neuraminosyl-(2->3)-beta-D-galactosyl-(1->3)-[N-acetyl-alpha-neuraminosyl-(2->6)]-N-acetyl-beta-D-galactosaminyl-(1->4)-beta-D-galactosyl-(1->4)-beta-D-glucosyl-(1<->1')-ceramide(d18:0)(2-)
Parent class: Ganglioside GD1a alpha
Formula: C67H113N4O39R
SMILES: O[C@H]1[C@H]([C@H](O[C@H]([C@@H]1O)O[C@@H]2[C@H](O[C@@H](OC[C@@H]([C@@H](CCCCCCCCCCCCCCC)O)NC(*)=O)[C@@H]([C@H]2O)O)CO)CO)O[C@H]3[C@@H]([C@H]([C@@H](O)[C@H](O3)CO[C@]4(O[C@]([C@@H]([C@H](C4)O)NC(C)=O)([C@@H]([C@H](O)CO)O)[H])C([O-])=O)O[C@H]5[C@@H]([C@@H](O[C@]6(O[C@]([C@@H]([C@H](C6)O)NC(C)=O)([C@@H]([C@H](O)CO)O)[H])C([O-])=O)[C@H]([C@H](O5)CO)O)O)NC(C)=O
ChEBI: CHEBI:141647
Lipid structures in the class: 85